Organism: Campylobacter concisus (strain 13826)

Sub-pathway: AMP from ADP
Step 1 of 1: Adenylate kinase, gene adk (Ccon26_13330), UniProt A7ZEH4, EC 2.7.4.3
  AMP + ATP = 2 ADP [RHEA:12973]
  Location: Cytoplasm
  Evidence for the pathway: by sequence model

Sub-pathway: AMP from adenine
Step 1 of 1: Adenine phosphoribosyltransferase, gene apt (Ccon26_05870), UniProt A7ZCG7, EC 2.4.2.7
  AMP + diphosphate = 5-phospho-alpha-D-ribose 1-diphosphate + adenine [RHEA:16609]
  Location: Cytoplasm
  Evidence for the pathway: by sequence model

Pathway: AMP biosynthesis via salvage pathway (purine metabolism) in Campylobacter concisus (strain 13826).
